TEX1 (SGD:S000005197)
GO-CAM causal activity model. Organism: Saccharomyces cerevisiae S288C.

Annotated activities:
- TEX1 has mRNA binding [PMID 23222640]
- TEX1 acts in mRNA export from nucleus [PMID 11979277]
Other statements:
- TEX1 (part of transcription export complex) [PMID 11979277]